Automatic matches of the figure's words to Homo sapiens gene names (unchecked): RPS6KB1, RPS6KB2, SIRT1, SOD1, SOD2, SOD3, PRKAA1, PRKAA2, PRKAB1, PRKAB2, PRKAG1, PRKAG2, PRKAG3, NFATC1, NFATC2, NFATC3, NFATC4, NFAT5, ATP8A2

Caption: Proposed mechanisms of RES in preventing cardiac hypertrophy and heart failure. RES interferes with multiple pathways involved in the development of cardiac hypertrophy and heart failure. One key mechanism involves the activation of AMP-activated protein kinase (AMPK) via the LKB1 pathway. This activation suppresses hypertrophic gene expression and protein synthesis by inhibiting the nuclear factor of activated T cells (NFAT)
Paper: Pharmacological Foundation and Novel Insights of Resveratrol in Cardiovascular System: A Review. Ruchi Tiwari, et al. Curr Cardiol Rev. 2025 May 14;22(1). PMC12951065, F4
Pathway figure: Proposed mechanisms of RES in preventing cardiac hypertrophy and heart failure
